Organism: Homo sapiens (Human)

Member: Branched-chain alpha-ketoacid dehydrogenase kinase, gene BCKDK, UniProt O14874, EC 2.7.11.1, 2.7.11.4
  L-seryl-[3-methyl-2-oxobutanoate dehydrogenase] + ATP => O-phospho-L-seryl-[3-methyl-2-oxobutanoate dehydrogenase] + ADP + H(+) [RHEA:17301] PMID:24449431, PMID:29779826, PMID:37558654
  L-seryl-[protein] + ATP => O-phospho-L-seryl-[protein] + ADP + H(+) [RHEA:17989] PMID:24449431, PMID:29779826
  Regulation: Allosterically inhibited by certain thiazoles and thiophenes: thiazoles increase interaction with DBT/BCKDH-E2, whereas thiophenes reduce this interaction. Inhibited by 3,6- dichlorobenzo[b]thiophene-2-carboxylic acid (BT2) (PubMed:37558654). The ATP binding is mediated by both potassium and magnesium ions (PubMed:37558654).
  Location: Mitochondrion matrix
  Evidence for the pathway: experimental (PMID:24449431, PMID:29779826)
Member: Protein phosphatase Mn(2+)-dependent 1K, gene PPM1K, UniProt Q8N3J5, EC 3.1.3.16, 3.1.3.52
  O-phospho-L-seryl-[3-methyl-2-oxobutanoate dehydrogenase] + H2O => L-seryl-[3-methyl-2-oxobutanoate dehydrogenase] + phosphate [RHEA:77247] PMID:17336929, PMID:22291014, PMID:22589535
  O-phospho-L-seryl-[protein] + H2O => L-seryl-[protein] + phosphate [RHEA:20629] PMID:17336929, PMID:22291014, PMID:29779826, PMID:17374715
  Cofactors: Mn(2+)
  Regulation: Up-regulated upon interaction with the 24-meric DBT/E2 core of the BCKDH complex. Inhibited by Mg(2+) and Ca(2+) ions likely by competing with Mn(2+) ions for binding to the same metal-binding sites.
  Location: Mitochondrion matrix
  Function: Serine/threonine-protein phosphatase component of macronutrients metabolism. Forms a functional kinase and phosphatase pair with BCKDK, serving as a metabolic regulatory node that coordinates branched-chain amino acids (BCAAs) with glucose and lipid metabolism via two distinct phosphoprotein targets: mitochondrial BCKDHA subunit of the branched-chain alpha-ketoacid dehydrogenase (BCKDH) complex and cytosolic ACLY, a lipogenic enzyme of Krebs cycle (PubMed:17336929, PubMed:17374715, PubMed:19411760, PubMed:22291014, PubMed:22589535, PubMed:23086801, PubMed:29779826). At high levels of branched-chain ketoacids, dephosphorylates and activates mitochondrial BCKDH complex, a multisubunit complex consisting of three multimeric components each involved in different steps of BCAA catabolism: E1 composed of BCKDHA and BCKDHB, E2 core composed of DBT monomers, and E3 composed of DLD monomers. Tightly associates with the E2 component of BCKDH complex and dephosphorylates BCKDHA on Ser-337 (PubMed:17336929, PubMed:17374715, PubMed:19411760, PubMed:22291014, PubMed:22589535, PubMed:23086801, PubMed:29779826). Regulates the reversible phosphorylation of ACLY in response to changes in cellular carbohydrate abundance such as occurs during fasting to feeding metabolic transition. At fasting state, appears to dephosphorylate ACLY on Ser-455 and inactivate it. Refeeding stimulates MLXIPL/ChREBP transcription factor, leading to increased BCKDK to PPM1K expression ratio, phosphorylation and activation of ACLY that ultimately results in the generation of malonyl-CoA and oxaloacetate immediate substrates of de novo lipogenesis and gluconeogenesis, respectively (PubMed:29779826). Recognizes phosphosites having SxS or RxxS motifs and strictly depends on Mn(2+) ions for the phosphatase activity (PubMed:29779826). Regulates Ca(2+)-induced opening of mitochondrial transition pore and apoptotic cell death (PubMed:17374715).
  Evidence for the pathway: experimental (PMID:17336929, PMID:17374715, PMID:22291014, PMID:29779826)

Pathway: Protein modification in Homo sapiens (Human).
